NADSYN1 deficiency
KEGG variant 55191v1, Homo sapiens
Type: Loss of function
Gene: NADSYN1  glutamine-dependent NAD(+) synthetase

[Variations]
mutations; OmimVar: 608285

[Networks]
Lysine degradation (nt06036)

[Diseases]
Vertebral, cardiac, renal, and limb defects syndrome (H02087)

[References]
Szot JO et al. Bi-allelic Mutations in NADSYN1 Cause Multiple Organ Defects and Expand the Genotypic Spectrum of Congenital NAD Deficiency Disorders. Am J Hum Genet 106:129-136 (2020) PMID:31883644
